Lipids for CD8+ TILs: Beneficial or harmful?
Lipids for CD8+ TILs: Beneficial or harmful?. Duojiao Wu, et al. Front Immunol. 2022;13:1020422. PMC9585227, F1

TME lipids dictate CD8+ TILs functional heterogeneity. (A) CD8+ TILs utilize aerobic glycolysis to support their antitumor effects, which is inhibited in a glucose-deprived TME. Instead of relying on glucose, CD8 +TILs upregulate PPARα-mediated CPT1A expression in response to the environmental FAs and the FAO is therefore increased to compensate the energy deficit. This compensatory circuit is further reinforced by PD-1 signaling due to its inhibitory effects on aerobic glycolysis. (B) Increased uptake of TME FAs and oxidized lipids by CD36 drive CD8+ TILs dysfunction. Both Arachnoid acid (AA) and oxidized low density lipoprotein (ox-LDL) induce abnormal cell death by ferroptosis, ox-LDL also increases p38 phosphorylation, which inhibits the transcription of effector cytokines like TNFα and IFNγ. LCFAs and VLCFAs poison CD8+ TILs through lipotoxicity and inhibit the VLCAD expression that in turn accelerates the accumulation of LCFAs and VLCFAs. (C) Tc9 cells are resistant to lipid peroxidation and ferroptosis by its IL-9 autocrine-mediated STAT3/FAO pathway, which is impaired in the cholesterol-enriched TME. Oxysterol promotes the sumoylation of LXR that inhibits the p65 binding on IL-9 promoter and therefore decreased expression. Moreover, cholesterol accumulation in the cytoplasm promote ER stress sensor (XBP1) expression to directly induce inhibitory receptor expressions including PD-1 and 2B4.

Possible Homo sapiens genes, matched automatically to the figure's text: CD36, TNF, IFNG, GZMB, PPARG, STAT3, CPT1A, LAG3, LDLR
